Relations of Homo sapiens PRG2 in Comparative Toxicogenomics Database, through Pathway Commons
Gene-to-gene relations here were derived automatically, often by joining two papers through a shared chemical. They need not mean that one gene acts on the other.

PRG2 is affected by 2,2',4,4'-Tetrabromodiphenyl ether [PMID 31675489]; 2,4,6-tribromophenol [PMID 31675489]; 2,4-dibromophenyl 2,4,6-tribromophenyl ether [PMID 31675489]; 3,3',5,5'-tetrabromobisphenol A [PMID 31675489]; 5-aza-2'-deoxycytidine [PMID 19194470]; CGP 52608 [PMID 28238834]; Lactic Acid [PMID 30851411]; N-nitrosodiethylamine [PMID 20360939, 21527772]; aripiprazole [PMID 31476115]; benzene [PMID 21147609, 30300410]; benzo[a]pyrene [PMID 27901495]; beta-naphthoflavone [PMID 32858204]; bisphenol A [PMID 31675489, 32145629]; bisphenol F [PMID 31601247]; butanal [PMID 26079696]; butyric acid [PMID 14769150]; cadmium atom [PMID 35301059]; cisplatin [PMID 27594783]; copper(II) sulfate [PMID 19549813]; decabromodiphenyl ether [PMID 31675489]; fulvestrant [PMID 31601247]; hydroquinone O-beta-D-glucopyranoside [PMID 17103032]; kojic acid [PMID 16595896]; ochratoxin A [PMID 22124623]; ozone [PMID 31476115].
PRG2 is affected by sodium arsenite [PMID 20050688]; sulforaphane [PMID 26833863]; tebuconazole [PMID 30458266]; valproic acid [PMID 29154799].
PRG2 is in a complex with RORA.